USP15: innate immunity interactions
Curated in InnateDB. Organism: Homo sapiens.

- USP11 interacts with USP15 (physical association). anti tag coimmunoprecipitation, epithelial cell, embryonic kidney cell line, PMID 19615732; affinity chromatography technology, PMID 19615732